Organism: Homo sapiens

Steps in order:

1. STING recruits TBK1 and STAT6
Endogenous STAT6 was found to co-fractionate with STING from the lysates of Herpes simplex virus 1 (HSV-1) - infected HeLa cells. Similar results were obtained from Sendai virus (SeV)-infected HeLa cells, where STAT6 redistributed to the perinuclear region to co-localizes with STING upon infection. Co-immunoprecipitation assays confirmed STAT6-STING interaction in human embryonic kidney HEK293 cells. The DNA-binding domain (DBD) of STAT6 and C terminus (aa 317-379) of STING were essential for this interaction. The TBK1 kinase activity was required for virus-induced STAT6 phosphorylation, however the direct interaction between STAT6 and TBK1 is not yet reported (Chen H et al. 2011). Co-immunoprecipitation assays in HEK293T cells expressing HA-tagged STING and Flag-tagged TBK1 showed that TBK directly interacts with STING (Ouyang S et al. 2012).
Reaction: 2 STAT6 [cytosol] + STING:STING [cytoplasmic vesicle membrane] + 2 TBK1 [cytosol] => STING:TBK1:STAT6 [cytoplasmic vesicle membrane]
Where:
  STING:STING = complex of 2 K63polyUb-STING (STING1)
  K63polyUb-STING (STING1): with ubiquitinylated lysine at 150
  STING:TBK1:STAT6 = complex of 2 STAT6, STING:STING, 2 TBK1
References, PMID: 22000020, 22579474
Follows, from another pathway: STING dimerization
Leads to: step 2

2. TBK1 is phosphorylated within STING:TBK1:STAT6 complex
TBK1 activity is regulated by phosphorylation of Ser-172 within the kinase activation loop [Kishore N et al 2002]. TBK1 phosphorylation is thought to be an autoactivation event. Biochemical analysis demonstrated that the kinase domain alone was sufficient to fully autoactivate TBK1 and was capable of phosphorylating both macromolecular and peptide substrates [Ma X et al 2012]. Furthermore, TBK1 can autophosphorylate at Ser-172 and autoactivate when overexpressed in HEK293 cells. Additionally, in co-transfection experiments wild type TBK1 associated with and phosphorylated the catalytically inactive mutant TBK1-(K38A) at Ser-172 [Clark K et al 2009]. Studies of the crystal structure of TBK1 in complex with a potent small-molecule inhibitor BX795 revealed that Ser-172 from one protomer is located in close proximity to the active site of the neighboring protomer, providing a snapshot of a potential transautoactivation reaction intermediate [Ma X et al 2012]. However, involvement of a distinct upstream activating kinase in the TBK1 phosphorylation should not be ruled out [Clark K et al 2009].
Here we show that the activation of TBK1 occurs via an autophosphorylation event, although there is no direct evidence for TBK1 phosphorylation in STAT6-mediated signaling.
Reaction: STING:TBK1:STAT6 [cytoplasmic vesicle membrane] + 2 ATP [cytosol] => 2 ADP [cytosol] + STING:p-S172-TBK1:STAT6 [cytoplasmic vesicle membrane]
Where:
  STING:p-S172-TBK1:STAT6 = complex of 2 p-S172-TBK1, 2 STAT6, STING:STING
  p-S172-TBK1: with O-phospho-L-serine at 172
References, PMID: 22619329, 22394562, 11839743, 19307177
Leads to: step 3

3. TBK1 phosphorylates STAT6 at Ser407
Upon viral infection STAT6 undergoes Ser407 phosphorylation, which was shown to depend on the TBK1 kinase activity, but not on the kinase JAK, which phosphorylates STAT6 on Tyr641 in IL4-mediated signaling (Chen H et al. 2011).
Reaction: STING:p-S172-TBK1:STAT6 [cytoplasmic vesicle membrane] + 2 ATP [cytosol] => 2 ADP [cytosol] + 2 p-S407-STAT6 [cytosol] + STING:p-S172-TBK1 [cytoplasmic vesicle membrane]
Catalysed by: STING:p-S172-TBK1:STAT6 [cytoplasmic vesicle membrane], protein serine/threonine kinase activity (active unit: p-S172-TBK1) (EC 2.7.11.-)
Where:
  p-S407-STAT6: with O-phospho-L-serine at 407
  STING:p-S172-TBK1 = complex of 2 p-S172-TBK1, STING:STING
References, PMID: 22000020
Leads to: step 4

4. p-S407-STAT6 is phosphorylated at Tyr641
TBK1 phosphorylates STAT6 on Ser407, which in turn activates another unidentified tyrosine kinase to phosphorylate STAT6 on Tyr641. Mutant constructs with Tyr641 replaced by Phe totally abolished STAT6 activity in response to virus or IL-4/IL-13 (Chen H et al. 2011).
Reaction: p-S407-STAT6 + ATP => ADP + p-S407,Y641-STAT6
Takes place in: cytosol
Where:
  p-S407,Y641-STAT6: with O-phospho-L-serine at 407, O4'-phospho-L-tyrosine at 641
References, PMID: 22000020
Leads to: step 5

5. p-S407,Y641-STAT6 is dimerized
Phosphorylation of STAT6 results in the homodimerization and nucleus translocation of STAT6 where it binds to the target sites to initiate transcription.
Reaction: 2 p-S407,Y641-STAT6 => p-S407,Y641-STAT6 dimer
Takes place in: cytosol
Where:
  p-S407,Y641-STAT6 dimer = complex of 2 p-S407,Y641-STAT6
References, PMID: 22000020
Leads to: step 6

6. p-S407,Y641-STAT6 dimer migrates to the nucleus
Following tyrosine phosphorylation and dimerization STAT6 translocates to the nucleus to initiate the transcription. Virus-induced STAT6 was shown to up-regulate expression of the specific gene set (Chen H et al. 2011). Among the targets are chemokines CCL2, CCL20, and CCL26, which attract cells of immune system to fight the infection.
Reaction: p-S407,Y641-STAT6 dimer [cytosol] => p-S407,Y641-STAT6 dimer [nucleoplasm]
References, PMID: 22000020

Members (3): STAT6, STING1, TBK1

Pathway: STAT6-mediated induction of chemokines
Reactome R-HSA-3249367

Parent pathway: STING mediated induction of host immune responses

Signal transducer and activator of transcription 6 (STAT6) may function as a signaling molecule and as a transcription factor. The canonical activation of STAT6 in IL4 and IL13 signaling pathways is mediated by the tyrosine kinases JAK (Hebenstreit D et al. 2006). Virus-induced STAT6 activation was found to be cytokine- and JAK-independent (Chen H et al. 2011). Infection of human cells with RNA or DNA viruses resulted in an interaction of STAT6 with STING. The kinase TBK1 was shown to phosphorylate STAT6, which in turn induced STAT6 dimerization and translocation to the nucleus, leading to induction of chemokines CCL2, CCL20, and CCL26 in IFN-independent manner (Chen H et al. 2011).
RNA virus infection triggers STAT6 activation through STING, TBK1 and adaptor protein MAVS interaction (Chen H et al. 2011).
References, PMID: 22000020, 16540365